Text mining of the figure suggests these Homo sapiens genes: MUC5AC, EGF, ZBTB7B, ESRRG, ATP4B, CHGA, CHGB, XBP1, MUC6

Caption: Schematic illustration of the differentiation paths of gastric epithelial cells and signaling regulation. Manipulation of specific signaling pathways is indicated by light red text. The transcriptional factor Zbtb7b controls pit cell differentiation. The small molecule Isx-9 triggers the differentiation of parietal and enteroendocrine cells. Notably, in human gastric organoids, specific activation of AMPK, ESRRG, and XBP1 is required for various lineage specification and highlighted in blue text
Paper: The critical role of BMP signaling in gastric epithelial cell differentiation revealed by organoids. Fan Hong, et al. Cell Regen. 2025 Dec;14(NA). PMC12084451, F7
Pathway figure: The differentiation paths of gastric epithelial cells and signaling regulation
